Organism: Aliivibrio fischeri (strain ATCC 700601 / ES114) (Vibrio fischeri)

Sub-pathway: CoA from (R)-pantothenate
Step 2 of 5: Coenzyme A biosynthesis bifunctional protein CoaBC, gene coaBC (VF_0125), UniProt Q5E8M6, EC 4.1.1.36, 6.3.2.5
  N-[(R)-4-phosphopantothenoyl]-L-cysteine + H(+) = (R)-4'-phosphopantetheine + CO2 [RHEA:16793]
  (R)-4'-phosphopantothenate + L-cysteine + CTP = N-[(R)-4-phosphopantothenoyl]-L-cysteine + CMP + diphosphate + H(+) [RHEA:19397]
  Cofactors: Mg(2+), FMN
  Function: Catalyzes two sequential steps in the biosynthesis of coenzyme A. In the first step cysteine is conjugated to 4'-phosphopantothenate to form 4-phosphopantothenoylcysteine. In the second step the latter compound is decarboxylated to form 4'-phosphopantotheine.
  Evidence for the pathway: by sequence model
Step 3 of 5: Coenzyme A biosynthesis bifunctional protein CoaBC, gene coaBC (VF_0125), UniProt Q5E8M6, EC 4.1.1.36, 6.3.2.5
  N-[(R)-4-phosphopantothenoyl]-L-cysteine + H(+) = (R)-4'-phosphopantetheine + CO2 [RHEA:16793]
  (R)-4'-phosphopantothenate + L-cysteine + CTP = N-[(R)-4-phosphopantothenoyl]-L-cysteine + CMP + diphosphate + H(+) [RHEA:19397]
  Cofactors: Mg(2+), FMN
  Evidence for the pathway: by sequence model
Step 4 of 5: Phosphopantetheine adenylyltransferase, gene coaD (VF_0132), UniProt Q5E8L9, EC 2.7.7.3
  (R)-4'-phosphopantetheine + ATP + H(+) = 3'-dephospho-CoA + diphosphate [RHEA:19801]
  Cofactors: Mg(2+)
  Location: Cytoplasm
  Evidence for the pathway: by sequence model
Step 5 of 5: Dephospho-CoA kinase, gene coaE (VF_2189), UniProt Q5E2R2, EC 2.7.1.24
  3'-dephospho-CoA + ATP = ADP + CoA + H(+) [RHEA:18245]
  Location: Cytoplasm
  Function: Catalyzes the phosphorylation of the 3'-hydroxyl group of dephosphocoenzyme A to form coenzyme A.
  Evidence for the pathway: by sequence model

Pathway: coenzyme A biosynthesis (cofactor biosynthesis) in Aliivibrio fischeri (strain ATCC 700601 / ES114) (Vibrio fischeri).
